Equation: [(1->6)-alpha-D-glucosyl](n) + sucrose = (1->3)-alpha-D-glucosyl-[(1->6)-alpha-D-glucosyl](n) + D-fructose
Left side:
- [(1->6)-alpha-D-glucosyl](n): POLYMER:11145; formula H2O(C6H10O5)n, charge (0)(0)n; polymer of CHEBI:18269
- sucrose: CHEBI:17992; formula C12H22O11, charge 0; SMILES OC[C@H]1O[C@@](CO)(O[C@H]2O[C@H](CO)[C@@H](O)[C@H](O)[C@H]2O)[C@@H](O)[C@@H]1O
Right side:
- (1->3)-alpha-D-glucosyl-[(1->6)-alpha-D-glucosyl](n): POLYMER:14818; formula C12H22O11(C6H10O5)n-1, charge (0)(0)n-1; polymer of CHEBI:141418
- D-fructose [D-fructofuranose]: CHEBI:37721; formula C6H12O6, charge 0; SMILES OC[C@H]1OC(O)(CO)[C@@H](O)[C@@H]1O
Status: approved, chemically balanced.

Literature: PMID:21354427, PMID:6461359, PMID:8737492, PMID:2937877, PMID:10234842, PMID:6216919

Enzyme classification: EC 2.4.1.125, sucrose--1,6-alpha-glucan 3(6)-alpha-glucosyltransferase
Gene Ontology function: GO:0047849 dextransucrase activity
Rhea entry RHEA:57036.
